cardiac muscle tissue regeneration enabled by mdka Drer
GO-CAM causal activity model. Organism: Danio rerio.
Gene products: mdka

Activities:
1. activity of mdka [PMID 34026760]
   is causally upstream of or within cardiac muscle tissue regeneration [PMID 34026760]